RHEA:71959: oxaloacetate(out) + 3 Na(+)(out) = oxaloacetate(in) + 3 Na(+)(in)

Left side:
- oxaloacetate [oxaloacetate(2−)] (outside): CHEBI:16452; formula C4H2O5, charge -2; SMILES O=C([O-])CC(=O)C(=O)[O-]
- 3 x Na(+) [sodium(1+)] (outside): CHEBI:29101; formula Na, charge 1; SMILES [Na+]
Right side:
- oxaloacetate [oxaloacetate(2−)] (inside): CHEBI:16452; formula C4H2O5, charge -2; SMILES O=C([O-])CC(=O)C(=O)[O-]
- 3 x Na(+) [sodium(1+)] (inside): CHEBI:29101; formula Na, charge 1; SMILES [Na+]
Reaction SMILES (left to right): O=C([O-])CC(=O)C(=O)[O-].[Na+].[Na+].[Na+]>>O=C([O-])CC(=O)C(=O)[O-].[Na+].[Na+].[Na+]
Status: approved, transport across a membrane, chemically balanced.

Literature: PMID:17356845, PMID:15561973
